Possible Homo sapiens genes, matched automatically to the figure's text: CD4, APC, CD28

Caption: (A) Treg cell depletion in LCMV chronically infected mice triggers an increase in B7 and PD-L1 molecules on APCs (partially dependent on activation of auto-reactive CD4 T cells). Increased net positive signals on APCs activate virus-specific CD8 T cells, and cytokines produced by activated CD4 T cells may further contribute for rescue of exhausted CD8 T cells after Treg cell depletion. However, the majority of LCMV infected cells is comprised of non-hematopoietic cells that express PD-L1 but no B7 molecules. Therefore, even though exhausted CD8 T cells are activated, expand and recover function after Treg cell depletion, when they interact with non-hematopoietic target cells, PD-1 negative signals prevail and inhibit cell-mediated cytotoxic activity. Thus Treg cell ablation during chronic LCMV infection rescues virus-specific CD8 T cells but there is no reduction in viral burden. (B) When PD-L1 blocking antibodies are combined with Treg cell depletion, virus-specific CD8 T cells receive positive signals from the APCs without PD-1 negative signaling, resulting in optimal T cell rescue. In addition, blockade of the PD-1 pathway now enables rescued LCMV-specific CD8 T cells to kill PD-L1 expressing infected cells at effector sites. As a result, combining Treg cell ablation to blockade of the PD-1 pathway during chronic LCMV infection results in optimal rescue virus-specific CD8 T cells that can reduce viral burden [].
Paper: Beyond Adjuvants: Immunomodulation strategies to enhance T cell immunity. Alice O. Kamphorst, et al. Vaccine. ;33(0 2):B21-B28. PMC4449453, F1
Pathway figure: Beyond Adjuvants: Immunomodulation strategies to enhance T cell immunity
